Ortholog: lymphocyte antigen 6 complex locus protein G5
KEGG ortholog K20005
Symbol: LY6G5

[Functional classification]
  KEGG Orthology (KO) > Not Included in Pathway or Brite > Unclassified: signaling and cellular processes > Signaling proteins

[Genes in model organisms]
  Homo sapiens (human): LY6G5B, LY6G5C
  Mus musculus (house mouse): Ly6g5c, Ly6g5b
  Rattus norvegicus (rat): Ly6g5c, Ly6g5b

[References]
  Mallya M et al. Characterization of the five novel Ly-6 superfamily members encoded in the MHC, and detection of cells expressing their potential ligands. Protein Sci 15:2244-56 (2006) PMID:17008713
